Lysine metabolism

Organism: Cryptosporidium parvum Iowa II
Source: Library of Apicomplexan Metabolic Pathways (LAMP)

Enzymes:
- Saccharopine dehydrogenase; EC Number: 1.5.1.7; Gene id: cgd4_700
- Histone-lysine N-methyltransferase; EC Number: 2.1.1.43; Gene id: cgd1_2170
- Histone-lysine N-methyltransferase; EC Number: 2.1.1.43; Gene id: cgd4_2090
- Histone-lysine N-methyltransferase; EC Number: 2.1.1.43; Gene id: cgd4_370
- Histone-lysine N-methyltransferase; EC Number: 2.1.1.43; Gene id: cgd7_980
- Acylaminoacyl-peptidase; EC Number: 3.4.19.1; Gene id: cgd5_4370
- Lysine-tRNA ligase; EC Number: 6.1.1.6; Gene id: cgd4_2370
- other listed genes: cgd1_905, cgd8_1575

Lysine is an essential amino acid in most Apicomplexa species as in humans and need to be utilised from host. The exception to this is the cyst forming Coccidians such as Toxoplasma gondii and Neospora caninum. The Cryptosporidia species possess the gene for the enzyme saccharopine dehydrogenase which converts lysine to saccharopine which can be degraded to 2-oxodipate in the host. The other enzymes involved in lysine degradation in Plasmodia and cyst forming Coccidia are absent in Cryptosporidia. This pathway also includes large number of genes coding histone-lysine N-methyltransferase which catalyses protein methylation.
List of genes annotated as tRNA-Lys in C. parvum genome

Sources and fates of metabolites:
- substrate Lysine, from Host
- product Saccharopine, used in Host?
